SIAH2: pathway-derived functional interactions
Reactome functional interaction network. Organism: Homo sapiens.

- SIAH2 acts on [catalysis, same complex, shared input] UBE2A.
- SIAH2 acts on and is acted on by [catalysis, same complex, shared input] RPS27A, UBA52, UBB, UBC.
- SIAH2 acts on and is acted on by [catalysis, shared input] BTRC, CCNF, CUL1, DTX3L, FBXL12, FBXL13, FBXL14, FBXL15, FBXL16, FBXL18, FBXL19, FBXL20, FBXL21P, FBXL22, FBXL3, FBXL4, FBXL5, FBXL7, FBXL8, FBXO10, FBXO11, FBXO15, FBXO17, FBXO2, FBXO21, FBXO22, FBXO27, FBXO30, FBXO31, FBXO32, FBXO4, FBXO40, FBXO41, FBXO44, FBXO6, FBXO7, FBXO9, FBXW10, FBXW11, FBXW12, FBXW2, FBXW4, FBXW5, FBXW7, FBXW8, FBXW9, HECTD2, HERC5, HERC6, HUWE1, LMO7, LONRF1, MIB2, MYLIP, NEDD4L, RBBP6, RBCK1, RBX1, RLIM, RNF114, RNF115, RNF144B, RNF19A, RNF19B, RNF213, RNF217, SIAH1, SKP1, SKP2, SMURF2, SPSB1, TRIM21, TRIM36, TRIM69, TRIP12, UBR2, UNKL, WSB1, ZNRF1, ZNRF2.
- SIAH2 acts on and is inhibited (-) by [catalysis, inhibition, same complex, shared input] SNCAIP.
- SIAH2 is acted on by [expression control] E2F1.
- SIAH2 is functionally linked, without direction, to [same complex, shared input] DCC, NTN1, SNCA, USP13.
- SIAH2 is functionally linked, without direction, to [same complex] UBE2L6.